MNXR157560: Gamma glutamyl beta aminopropionic acid hydrolase

Reaction: Gamma glutamyl gamma beta Aminopropionate + H2O = beta-alanine + L-glutamate
Not balanced or not checked.
Compounds:
- Gamma glutamyl gamma beta Aminopropionate (MNXM1093026; biggM:ggala_B)
- H2O (WATER; mnx:WATER), H2O, charge 0, SMILES [H]O[H]
- beta-alanine (MNXM144; chebi:57966), C3H7NO2, charge 0, SMILES [NH3+]CCC(=O)[O-]
- L-glutamate (MNXM741173; chebi:29985), C5H8NO4, charge -1, SMILES [NH3+][C@@H](CCC(=O)[O-])C(=O)[O-]

The same reaction in each source database:
- BiGG GGDAPAH (Gamma glutamyl beta aminopropionic acid hydrolase): Beta-Alanine + L-Glutamate = H2O H2O + Gamma glutamyl gamma beta Aminopropionate
